A tailoring enzyme of natural product biosynthesis.

Organism: Myxococcus sp.
Cluster: chloromyxamide A, chloromyxamide B (MIBiG BGC0001945)

Reaction 1: cyclization, deamination. cyclization and deamination of lysine to pipecolic acid
  NCCCC[C@H](N)C(=O)O => O=C(O)[C@@H]1CCCCN1 (cyclization and deamination of lysine to pipecolic acid) [intermediate]
  reaction SMARTS: [#7:1]-[#6:2]-[#6:3]-[#6:4]-[#6:5]-[#6@@:6](-[#6:8](=[#8:10])-[#8:9])/[#7:7]>>[#6:3]1-[#6:2]-[#7:7]-[#6@:6](/[#6:8](=[#8:10])-[#8:9])-[#6:5]-[#6:4]-1
  Rhea 34304
  evidence: Inference from genomic data and chemical structure; doi:10.1002/anie.201808028

References: doi:10.1002/anie.201808028

The enzyme is CmxA, L-lysine cyclodeaminase (MITE MITE0000109; uniprot UPI000E33162C, genpept AXM43051.1).